Curated chemical-gene interactions, Comparative Toxicogenomics Database
Organism: Rattus norvegicus

Interactions in context:
- the compound inhibits the reaction [HMGB1 protein promotes the reaction [TGFB1 protein results in increased expression of ACTA2 mRNA]] (PMID 39800143)
- the compound inhibits the reaction [TGFB1 protein results in increased expression of ACTA2 mRNA] (PMID 39800143)
- the compound inhibits the reaction [TGFB1 protein results in increased expression of AGER protein] (PMID 39800143)
- the compound inhibits the reaction [HMGB1 protein promotes the reaction [TGFB1 protein results in decreased expression of CDH1 mRNA]] (PMID 39800143)
- the compound inhibits the reaction [TGFB1 protein results in decreased expression of CDH1 mRNA] (PMID 39800143)
- the compound inhibits the reaction [HMGB1 protein promotes the reaction [TGFB1 protein results in increased expression of CDH2 protein]] (PMID 39800143)
- the compound inhibits the reaction [TGFB1 protein results in increased expression of CDH2 protein] (PMID 39800143)
- the compound inhibits the reaction [HMGB1 protein promotes the reaction [TGFB1 protein results in increased expression of COL1A1 mRNA]] (PMID 39800143)
- the compound inhibits the reaction [HMGB1 protein promotes the reaction [TGFB1 protein results in increased expression of CTNNB1 protein]] (PMID 39800143)
- the compound inhibits the reaction [TGFB1 protein results in increased expression of CTNNB1 protein] (PMID 39800143)
- the compound inhibits the reaction [HMGB1 protein promotes the reaction [TGFB1 protein results in decreased expression of TJP1 protein]] (PMID 39800143)
- the compound inhibits the reaction [HMGB1 protein promotes the reaction [TGFB1 protein results in increased expression of VIM mRNA]] (PMID 39800143)
- the compound inhibits the reaction [S100B protein promotes the reaction [Thioacetamide results in increased expression of and results in increased secretion of VEGFA protein]] (PMID 34792689)
- S100B protein inhibits the reaction [the compound inhibits the reaction [Thioacetamide results in increased expression of and results in increased secretion of VEGFA protein]] (PMID 34792689)
- the compound inhibits the reaction [TGFB1 protein results in decreased expression of TJP1 mRNA] (PMID 39800143)
- the compound inhibits the reaction [TGFB1 protein results in decreased expression of TJP1 protein] (PMID 39800143)
- the compound inhibits the reaction [TGFB1 protein results in increased expression of VIM mRNA] (PMID 39800143)
- the compound inhibits the reaction [TGFB1 protein results in increased expression of VIM protein] (PMID 39800143)
- the compound inhibits the reaction [Thioacetamide results in increased expression of and results in increased secretion of VEGFA protein] (PMID 34792689)

Effects on cell and tissue processes:
- the compound inhibits the reaction [HMGB1 protein promotes the reaction [TGFB1 protein results in increased wound healing, spreading of cells]], in Lung, Epithelial Cells, Cell Line, Transformed (PMID 39800143)

Compound: FPS-ZM1 (MeSH C572629)
